MNXR184612: reaction in the MetaNetX namespace

Reaction: 4alpha-methyl-5alpha-ergosta-8,14,24(28)-trien-3beta-ol (MNXM2619) + formate (MNXM39) + 3 Flavin (MNXM729101) + 4 H2O (WATER) = 3 Reduced flavin (MNXM728242) + obtusifoliol (MNXM732526) + 3 O2 (MNXM735438)
Not balanced or not checked.

The same reaction in each source database:
- ModelSEED rxn42444: 3 O2 + Obtusifoliol + 3 Reduced flavin = 4 H2O + Formate + 4 H+ + delta8,14 -Sterol + 3 Flavin
